A KEGG ortholog group

[Pathways]
- Toll and Imd signaling pathway (map04624)

This ortholog is protein spaetzle.
KEGG ortholog K20694
Symbol: SPZ

[Genes in model organisms]
- Drosophila melanogaster (fruit fly): spz, spz5

[References]
- Morisato D and Anderson KV. The spatzle gene encodes a component of the extracellular signaling pathway establishing the dorsal-ventral pattern of the Drosophila embryo. Cell 76:677-88 (1994) PMID:8124709
